Pathway figure: Critical factors involved in IGF-IR-mediated EMT process
Paper: IGF-IR signaling in epithelial to mesenchymal transition and targeting IGF-IR therapy: overview and new insights. Heming Li, et al. Mol Cancer. 2017;16:6. PMC5282886, F5
Candidate Homo sapiens genes, from OCR of the figure and alias matching: CCN6, MEMO1, MUC1, CTNNB1, CDH1

Caption: The critical factors involved in IGF-IR-mediated EMT process. IGF-IR is a transmembrane tyrosine kinase receptor. Ligand binding leads to IRS-1 phosphorylation and activate downstream PI3K/Akt and ERK/MAPK signaling pathways. An Akt-GSK-3β-ZEB2 axis and an Akt/ERK-miR-200c-ZEB2 axis exist in IGF-I-induced EMT program. Ubiquitin ligase Cbl-b targets IGF-IR for degradation and further inhibits Akt/ERK-miR-200c-ZEB2 axis in IGF-I-induced EMT. CCN6 protein contributes to the maintenance of normal breast homeostasis through decreasing IGF-I levels in the extracellular medium and repression of IGF-IR signaling pathway activation. MEMO1 triggers EMT program via the activation of the IGF-IR/IRS-1 signaling pathway. Another factor MUC1 is a critical downstream effector that mediates IGF-I-induced EMT in breast cancer cells. MicroRNA-7 reversed EMT progression through targeting IGF-IR in gastric cancer. IGF-IR/FAK crosstalk increases expression of ZEB-1 and Snail with subsequent facilitation of EMT, leading to increased cell migration and invasion in TNBC. Cbl-b, casitas B cell lymphoma-b; CCN6, WNT1-inducible-signaling pathway protein 3; MEMO1, mediator of ErbB2-driven cell motility 1; MUC1, mucin-1; microRNA-7, miR-7; FAK, focal adhesion kinase; TNBC, triple negative breast cancer
